Organism: Homo sapiens

Regulation collected from pathway and interaction resources:
1. AR (Androgen receptor) regulates transcription of [this gene product] [HTRIdb; PMID 20610535]
2. hsa-miR-373-3p targets the mRNA of [this gene product] [miRecords; PMID 15685193]

Intercellular roles and location: cell surface, plasma membrane, plasma membrane transmembrane, receptor, transmembrane

Target: MFSD4B
Identifier: Q5TF39
Protein name: Solute carrier family 60 member 2